Sub1 (MGI:MGI:104811)
GO-CAM causal activity model. Organism: Mus musculus.

Annotated activities:
- Sub1 has RNA polymerase II cis-regulatory region sequence-specific DNA binding; input Shh; occurs in brain [direct assay: PMID 18836447]